Nuclear factor NF-kappa-B p100 subunit (NFKB2, UniProt Q00653)

Organism: Homo sapiens

Reactions it takes part in:
NF-kappa-B inhibitor alpha + Nuclear factor NF-kappa-B p105 subunit + Nuclear factor NF-kappa-B p100 subunit => NF-kappa-B inhibitor alpha + Nuclear factor NF-kappa-B p105 subunit + Nuclear factor NF-kappa-B p100 subunit